NGEF (Homo sapiens): relations recorded in Comparative Toxicogenomics Database
Pathway Commons computed the links between genes from records about chemicals. Many just mean that two genes share a chemical or a treatment in the cited papers.

NGEF has its expression controlled by NOG [PMID 27188386].
NGEF has its state changed by CXCL8 [PMID 25435355, 28238931]; HSPA1A [PMID 25435355, 31730894].
NGEF is affected by 8-Br-cAMP [PMID 22079614]; Arsenic [PMID 25304211]; BKM120 [PMID 36139627]; CGP 52608 [PMID 28238834]; S-(1,2-dichlorovinyl)-L-cysteine [PMID 35811015]; aflatoxin B1 [PMID 20106945, 21641981, 22100608, 27153756, 30157460]; aldehyde [PMID 25014914]; amosite asbestos [PMID 29626692]; aristolochic acid A [PMID 33212167]; belinostat [PMID 27188386]; benzo[a]pyrene [PMID 20106945, 21632981, 21839799, 22316170, 25435355, 26238291 and 2 more]; benzo[a]pyrene diol epoxide I [PMID 26238291]; bisphenol A [PMID 31601247]; butanal [PMID 26079696]; cisplatin [PMID 27392435]; clothianidin [PMID 31626844]; copper(II) sulfate [PMID 19549813]; crocidolite asbestos [PMID 29626692]; cyclosporin A [PMID 19770486, 20106945]; diethylstilbestrol [PMID 19371625]; dorsomorphin [PMID 27188386]; entinostat [PMID 26272509, 27188386]; fonofos [PMID 22847954]; fulvestrant [PMID 31601247]; lead(0) [PMID 28903495].
NGEF is affected by lipopolysaccharide [PMID 35811015]; methylmercury chloride [PMID 28001369]; panobinostat [PMID 26272509, 27188386]; paracetamol [PMID 21420995, 29067470]; parathion [PMID 22847954]; pentanal [PMID 26079696]; phenylmercury acetate [PMID 27188386]; propanal [PMID 26079696]; quercetin [PMID 21632981]; sotorasib [PMID 36139627]; temozolomide [PMID 31758290]; terbufos [PMID 22847954]; trametinib [PMID 36139627]; urethane [PMID 28818685]; valproic acid [PMID 17963808, 21427059, 23179753, 25979313, 27188386, 28001369 and 2 more]; zearalenone [PMID 19371625].
NGEF is in a complex with RORA.